Reaction: CO2 + 24:1-18:3-PE = H(+) + 1-(15Z-tetracosenoyl)-2-(9Z,12Z,15Z-octadecatrienoyl)-sn-glycero-3-phospho-L-serine
Mass and charge balanced.
Compounds:
- CO2 (MNXM13; chebi:16526), CO2, charge 0, SMILES O=C=O
- 24:1-18:3-PE (MNXM32641; chebi:191352), C47H86NO8P, charge 0, SMILES CC/C=C\C/C=C\C/C=C\CCCCCCCC(=O)O[C@H](COC(=O)CCCCCCCCCCCCC/C=C\CCCCCCCC)COP(=O)([O-])OCC[NH3+]
- H(+) (MNXM1; mnx:PROTON), H, charge 1, SMILES [H+]
- 1-(15Z-tetracosenoyl)-2-(9Z,12Z,15Z-octadecatrienoyl)-sn-glycero-3-phospho-L-serine (MNXM32642; slm:000002834), C48H85NO10P, charge -1, SMILES CC/C=C\C/C=C\C/C=C\CCCCCCCC(=O)O[C@H](COC(=O)CCCCCCCCCCCCC/C=C\CCCCCCCC)COP(=O)([O-])OC[C@H]([NH3+])C(=O)[O-]

The same reaction in each source database:
- ModelSEED: H+ + 1-(15Z-tetracosenoyl)-2-(9Z,12Z,15Z-octadecadienoyl)-sn-glycero-3-phosphoserine = CO2 + 1-(15Z-tetracosenoyl)-2-(9Z,12Z,15Z-octadecatrienoyl)-sn-glycero-3-phosphoethanolamine

Names: phosphatidylserine decarboxylase; PHOSPHASERDECARB-RXN.c.metaexp.CPD-8395_CPD-8704; PS decarboxylase; phosphatidyl-L-serine carboxy-lyase; phosphatidyl-L-serine carboxy-lyase (phosphatidylethanolamine-forming); PHOSPHASERDECARB-RXN.m.metaexp.CPD-8395_CPD-8704
EC numbers: 4.1.1.65 (phosphatidylserine decarboxylase)
Source identifiers: ModelSEED rxn36980, ModelSEED rxn37003
MetaNetX MNXR182114
